A KEGG organism pathway
Organism: Homo sapiens (human) (Eukaryotes > Animals > Mammals > Primates)

## Interactions and regulation
CCL26 group (CCL26, CXCL13, CCL27, CXCL1, CXCL2, CXCL3, CXCL8, CXCL10, CCL4L1, CCL3L3, CXCL9, PF4, PF4V1, PPBP, CCL28, CXCL16, CCL1, CCL2, CCL3, CCL3L1, CCL4, CCL5, CCL7, CCL8, CCL11, CCL13, CCL14, CCL15, CCL16, CCL17, CCL18, CCL19, CCL20, CCL21, CCL22, CCL23, CCL24, CCL25, CXCL6, CXCL11, CXCL5, XCL1, CX3CL1, CXCL12, XCL2, CXCL14, CCL4L2) activates CXCR6 group (CXCR6, CCR9, CCR1, CCR3, CCR4, CCR5, CCR6, CCR7, CCR8, CX3CR1, CCR10, XCR1, CXCR3, CXCR1, CXCR2, CXCR5, CCR2, CXCR4) by binding.
CXCR6 group activates JAK2/JAK3 and GNAI1/GNAI2/GNAI3.
CXCR6 group is linked to GNAQ (relation type not given).
JAK2/JAK3 activates STAT1 group (STAT1, STAT2, STAT3, STAT5B) by phosphorylation.
GNAI1/GNAI2/GNAI3 inhibits ADCY1 group (ADCY1, ADCY2, ADCY3, ADCY5, ADCY6, ADCY7, ADCY8, ADCY9, ADCY4).
GNAI1/GNAI2/GNAI3 activates FGR group (FGR, HCK, LYN, SRC).
GNAI1/GNAI2/GNAI3 dissociates from GNB5 group (GNB5, GNB1, GNB2, GNB3, GNG3, GNG4, GNG5, GNG7, GNG10, GNG11, GNGT1, GNGT2, GNG13, GNG2, GNG12, GNB4, GNG8).
ADCY1 group activates PRKACA/PRKACB/PRKACG via 3',5'-Cyclic AMP.
GNB5 group activates PREX1, PIK3CA group (PIK3CA, PIK3CB, PIK3CD, PIK3R1, PIK3R2, PIK3R3, P3R3URF-PIK3R3) and PLCB1 group (PLCB1, PLCB2, PLCB3, PLCB4, PLCG1, PLCG2).
PIK3CA group indirectly activates HRAS/KRAS/NRAS and PRKCZ.
PIK3CA group activates AKT3/AKT1/AKT2 and PREX1 via Phosphatidylinositol-3,4,5-trisphosphate.
PIK3CA group activates ITK.
PIK3CA group activates PTK2 by phosphorylation.
PRKCZ activates MAPK1/MAPK3.
HRAS/KRAS/NRAS activates RAF1/BRAF.
RAF1/BRAF activates MAP2K1 by phosphorylation.
MAP2K1 activates MAPK1/MAPK3 by phosphorylation.
PREX1 activates RAC1/RAC2/RAC3.
RAC1/RAC2/RAC3 indirectly activates PAK1.
AKT3/AKT1/AKT2 acts indirectly on CHUK/IKBKB/IKBKG (phosphorylation).
AKT3/AKT1/AKT2 inhibits GSK3A/GSK3B and FOXO3 by phosphorylation.
CHUK/IKBKB/IKBKG phosphorylates NFKBIA/NFKBIB.
NFKBIA/NFKBIB dissociates from NFKB1/RELA.
ITK activates VAV3/VAV1/VAV2.
VAV3/VAV1/VAV2 activates RAC1/RAC2/RAC3 and RHOA.
VAV3/VAV1/VAV2 indirectly activates CDC42.
CDC42 activates PAK1, WAS and the complex of PARD3 + PRKCZ + TIAM1.
RHOA activates ROCK1/ROCK2.
PTK2 activates PXN by phosphorylation.
PTK2 binds BCAR1.
BCAR1 binds CRK/CRKL.
PLCB1 group activates D-myo-Inositol 1,4,5-trisphosphate.
PLCB1 group activates PRKCB/PRKCD via Diacylglycerol.
PRKCB/PRKCD indirectly activates NCF1 and PTK2B.
PTK2B activates the complex of PTK2 + CRK/CRKL + BCAR1 + PXN.
FGR group activates SHC2 group (SHC2, SHC4, SHC3, SHC1) and ITK.
FGR group activates PIK3CA group, the complex of DOCK2 + ELMO1, PTK2B and PTK2 by phosphorylation.
FGR group is linked to PIK3R6/PIK3R5/PIK3CG (relation type not given).
SHC2 group binds GRB2.
GRB2 binds SOS1/SOS2.
SOS1/SOS2 indirectly activates HRAS/KRAS/NRAS.
PIK3R6/PIK3R5/PIK3CG is linked to Phosphatidylinositol-3,4,5-trisphosphate (relation type not given).
PIK3R6/PIK3R5/PIK3CG is linked to ITK, PTK2, HRAS/KRAS/NRAS and PRKCZ (relation type not given).
The complex of DOCK2 + ELMO1 activates RAC1/RAC2/RAC3.
PTK2B binds PXN and CRK/CRKL.
GNAQ is linked to PLCB1 group (relation type not given).
GRK7 group (GRK7, GRK2, GRK3, GRK4, GRK5, GRK6, GRK1) phosphorylates CXCR6 group.
TIAM1 activates RAC1/RAC2/RAC3.
ARRB1/ARRB2 binds CXCR6 group.
Diacylglycerol indirectly activates RASGRP2.
RASGRP2 activates RAP1A/RAP1B.
RAP1A/RAP1B indirectly activates CDC42.
Calcium cation indirectly activates RASGRP2.
Calcium cation activates PRKCB/PRKCD.

## Genes
AKT3 (10000): AKT serine/threonine kinase 3 [K04456; EC 2.7.11.1]
RASGRP2 (10235): RAS guanyl releasing protein 2 [K12361]
CCL26 (10344): C-C motif chemokine ligand 26 [K05514, K21096]
VAV3 (10451): vav guanine nucleotide exchange factor 3 [K05730]
CXCL13 (10563): C-X-C motif chemokine ligand 13 [K10032]
CXCR6 (10663): C-X-C motif chemokine receptor 6 [K04191]
GNB5 (10681): G protein subunit beta 5 [K04539]
ADCY1 (107): adenylate cyclase 1 [K08041; EC 4.6.1.1]
ADCY2 (108): adenylate cyclase 2 [K08042; EC 4.6.1.1]
CCR9 (10803): C-C motif chemokine receptor 9 [K04184]
CCL27 (10850): C-C motif chemokine ligand 27 [K16598]
ADCY3 (109): adenylate cyclase 3 [K08043; EC 4.6.1.1]
P3R3URF-PIK3R3 (110117499): P3R3URF-PIK3R3 readthrough [K02649]
ADCY5 (111): adenylate cyclase 5 [K08045; EC 4.6.1.1]
ADCY6 (112): adenylate cyclase 6 [K08046; EC 4.6.1.1]
ADCY7 (113): adenylate cyclase 7 [K08047; EC 4.6.1.1]
ADCY8 (114): adenylate cyclase 8 [K08048; EC 4.6.1.1]
CHUK (1147): component of inhibitor of nuclear factor kappa B kinase complex [K04467; EC 2.7.11.10]
ADCY9 (115): adenylate cyclase 9 [K08049; EC 4.6.1.1]
CCR1 (1230): C-C motif chemokine receptor 1 [K04176]
CCR3 (1232): C-C motif chemokine receptor 3 [K04178]
CCR4 (1233): C-C motif chemokine receptor 4 [K04179]
CCR5 (1234): C-C motif chemokine receptor 5 [K04180]
CCR6 (1235): C-C motif chemokine receptor 6 [K04181]
CCR7 (1236): C-C motif chemokine receptor 7 [K04182]
CCR8 (1237): C-C motif chemokine receptor 8 [K04183]
GRK7 (131890): G protein-coupled receptor kinase 7 [K00909; EC 2.7.11.14]
CRK (1398): CRK proto-oncogene, adaptor protein [K04438]
CRKL (1399): CRK like proto-oncogene, adaptor protein [K04438]
PIK3R6 (146850): phosphoinositide-3-kinase regulatory subunit 6 [K21290]
CX3CR1 (1524): C-X3-C motif chemokine receptor 1 [K04192]
GRK2 (156): G protein-coupled receptor kinase 2 [K00910; EC 2.7.11.15]
GRK3 (157): G protein-coupled receptor kinase 3 [K00910; EC 2.7.11.15]
DOCK2 (1794): dedicator of cytokinesis 2 [K12367]
ADCY4 (196883): adenylate cyclase 4 [K08044; EC 4.6.1.1]
AKT1 (207): AKT serine/threonine kinase 1 [K04456; EC 2.7.11.1]
AKT2 (208): AKT serine/threonine kinase 2 [K04456; EC 2.7.11.1]
PTK2B (2185): protein tyrosine kinase 2 beta [K05871; EC 2.7.10.2]
FGR (2268): FGR proto-oncogene, Src family tyrosine kinase [K08891; EC 2.7.10.2]
FOXO3 (2309): forkhead box O3 [K09408]
PLCB1 (23236): phospholipase C beta 1 [K05858; EC 3.1.4.11]
PIK3R5 (23533): phosphoinositide-3-kinase regulatory subunit 5 [K02649, K21290]
SHC2 (25759): SHC adaptor protein 2 [K06279, K17447]
GNAI1 (2770): G protein subunit alpha i1 [K04630]
GNAI2 (2771): G protein subunit alpha i2 [K04630]
GNAI3 (2773): G protein subunit alpha i3 [K04630]
GNAQ (2776): G protein subunit alpha q [K04634]
GNB1 (2782): G protein subunit beta 1 [K04536]
GNB2 (2783): G protein subunit beta 2 [K04537]
GNB3 (2784): G protein subunit beta 3 [K07825]
GNG3 (2785): G protein subunit gamma 3 [K04540]
GNG4 (2786): G protein subunit gamma 4 [K04541]
GNG5 (2787): G protein subunit gamma 5 [K04542]
GNG7 (2788): G protein subunit gamma 7 [K04543]
GNG10 (2790): G protein subunit gamma 10 [K04545]
GNG11 (2791): G protein subunit gamma 11 [K04546]
GNGT1 (2792): G protein subunit gamma transducin 1 [K04548]
GNGT2 (2793): G protein subunit gamma transducin 2 [K04549]
CCR10 (2826): C-C motif chemokine receptor 10 [K04185]
XCR1 (2829): X-C motif chemokine receptor 1 [K04193]
CXCR3 (2833): C-X-C motif chemokine receptor 3 [K04188]
GRK4 (2868): G protein-coupled receptor kinase 4 [K08291; EC 2.7.11.16]
GRK5 (2869): G protein-coupled receptor kinase 5 [K08291; EC 2.7.11.16]
GRK6 (2870): G protein-coupled receptor kinase 6 [K08291; EC 2.7.11.16]
GRB2 (2885): growth factor receptor bound protein 2 [K04364]
CXCL1 (2919): C-X-C motif chemokine ligand 1 [K05505]
CXCL2 (2920): C-X-C motif chemokine ligand 2 [K05505]
CXCL3 (2921): C-X-C motif chemokine ligand 3 [K05505]
GSK3A (2931): glycogen synthase kinase 3 alpha [K08822; EC 2.7.11.26]
GSK3B (2932): glycogen synthase kinase 3 beta [K03083; EC 2.7.11.26]
HCK (3055): HCK proto-oncogene, Src family tyrosine kinase [K08893; EC 2.7.10.2]
HRAS (3265): HRas proto-oncogene, GTPase [K02833]
IKBKB (3551): inhibitor of nuclear factor kappa B kinase subunit beta [K07209; EC 2.7.11.10]
CXCL8 (3576): C-X-C motif chemokine ligand 8 [K10030]
CXCR1 (3577): C-X-C motif chemokine receptor 1 [K04175]
CXCR2 (3579): C-X-C motif chemokine receptor 2 [K05050]
CXCL10 (3627): C-X-C motif chemokine ligand 10 [K12671]
ITK (3702): IL2 inducible T cell kinase [K07363; EC 2.7.10.2]
JAK2 (3717): Janus kinase 2 [K04447; EC 2.7.10.2]
JAK3 (3718): Janus kinase 3 [K11218; EC 2.7.10.2]
KRAS (3845): KRAS proto-oncogene, GTPase [K07827]
RHOA (387): ras homolog family member A [K04513]
CCL4L1 (388372): C-C motif chemokine ligand 4 like 1 [K12964]
SHC4 (399694): SHC adaptor protein 4 [K06279, K17449]
LYN (4067): LYN proto-oncogene, Src family tyrosine kinase [K05854; EC 2.7.10.2]
ARRB1 (408): arrestin beta 1 [K04439]
ARRB2 (409): arrestin beta 2 [K04439]
CCL3L3 (414062): C-C motif chemokine ligand 3 like 3 [K05408]
CXCL9 (4283): C-X-C motif chemokine ligand 9 [K05416]
NFKB1 (4790): nuclear factor kappa B subunit 1 [K02580]
NFKBIA (4792): NFKB inhibitor alpha [K04734]
NFKBIB (4793): NFKB inhibitor beta [K02581]
NRAS (4893): NRAS proto-oncogene, GTPase [K07828]
PAK1 (5058): p21 (RAC1) activated kinase 1 [K04409; EC 2.7.11.1]
GNG13 (51764): G protein subunit gamma 13 [K04547]
PF4 (5196): platelet factor 4 [K05407]
PF4V1 (5197): platelet factor 4 variant 1 [K05407]
PIK3CA (5290): phosphatidylinositol-4,5-bisphosphate 3-kinase catalytic subunit alpha [K00922; EC 2.7.1.153]
PIK3CB (5291): phosphatidylinositol-4,5-bisphosphate 3-kinase catalytic subunit beta [K00922; EC 2.7.1.153]
PIK3CD (5293): phosphatidylinositol-4,5-bisphosphate 3-kinase catalytic subunit delta [K00922; EC 2.7.1.153]
PIK3CG (5294): phosphatidylinositol-4,5-bisphosphate 3-kinase catalytic subunit gamma [K00922, K21289; EC 2.7.1.153, 2.7.1.153]
PIK3R1 (5295): phosphoinositide-3-kinase regulatory subunit 1 [K02649]
PIK3R2 (5296): phosphoinositide-3-kinase regulatory subunit 2 [K02649]
PLCB2 (5330): phospholipase C beta 2 [K05858; EC 3.1.4.11]
PLCB3 (5331): phospholipase C beta 3 [K05858; EC 3.1.4.11]
PLCB4 (5332): phospholipase C beta 4 [K05858; EC 3.1.4.11]
PLCG1 (5335): phospholipase C gamma 1 [K01116; EC 3.1.4.11]
SHC3 (53358): SHC adaptor protein 3 [K06279, K17448]
PLCG2 (5336): phospholipase C gamma 2 [K05859; EC 3.1.4.11]
GNG2 (54331): G protein subunit gamma 2 [K07826]
PPBP (5473): pro-platelet basic protein [K10029]
PRKACA (5566): protein kinase cAMP-activated catalytic subunit alpha [K04345; EC 2.7.11.11]
PRKACB (5567): protein kinase cAMP-activated catalytic subunit beta [K04345; EC 2.7.11.11]
PRKACG (5568): protein kinase cAMP-activated catalytic subunit gamma [K04345; EC 2.7.11.11]
PRKCB (5579): protein kinase C beta [K19662; EC 2.7.11.13]
PRKCD (5580): protein kinase C delta [K06068; EC 2.7.11.13]
PRKCZ (5590): protein kinase C zeta [K18952; EC 2.7.11.13]
MAPK1 (5594): mitogen-activated protein kinase 1 [K04371; EC 2.7.11.24]
MAPK3 (5595): mitogen-activated protein kinase 3 [K04371; EC 2.7.11.24]
GNG12 (55970): G protein subunit gamma 12 [K04347]
MAP2K1 (5604): mitogen-activated protein kinase kinase 1 [K04368; EC 2.7.12.2]
PARD3 (56288): par-3 family cell polarity regulator [K04237]
CCL28 (56477): C-C motif chemokine ligand 28 [K05513]
BAD (572): BCL2 associated agonist of cell death [K02158]
PTK2 (5747): protein tyrosine kinase 2 [K05725; EC 2.7.10.2]
PREX1 (57580): phosphatidylinositol-3,4,5-trisphosphate dependent Rac exchange factor 1 [K12365]
CXCL16 (58191): C-X-C motif chemokine ligand 16 [K10035]
PXN (5829): paxillin [K05760]
RAC1 (5879): Rac family small GTPase 1 [K04392]
RAC2 (5880): Rac family small GTPase 2 [K07860]
RAC3 (5881): Rac family small GTPase 3 [K07861]
RAF1 (5894): Raf-1 proto-oncogene, serine/threonine kinase [K04366; EC 2.7.11.1]
RAP1A (5906): RAP1A, member of RAS oncogene family [K04353]
RAP1B (5908): RAP1B, member of RAS oncogene family [K07836]
GNB4 (59345): G protein subunit beta 4 [K04538]
RELA (5970): RELA proto-oncogene, NF-kB subunit [K04735]
GRK1 (6011): G protein-coupled receptor kinase 1 [K00909; EC 2.7.11.14]
ROCK1 (6093): Rho associated coiled-coil containing protein kinase 1 [K04514; EC 2.7.11.39]
CCL1 (6346): C-C motif chemokine ligand 1 [K05514]
CCL2 (6347): C-C motif chemokine ligand 2 [K14624]
CCL3 (6348): C-C motif chemokine ligand 3 [K05408]
CCL3L1 (6349): C-C motif chemokine ligand 3 like 1 [K05408]
CCL4 (6351): C-C motif chemokine ligand 4 [K12964]
CCL5 (6352): C-C motif chemokine ligand 5 [K12499]
CCL7 (6354): C-C motif chemokine ligand 7 [K05509]
CCL8 (6355): C-C motif chemokine ligand 8 [K16596]
CCL11 (6356): C-C motif chemokine ligand 11 [K16597]
CCL13 (6357): C-C motif chemokine ligand 13 [K16595]
CCL14 (6358): C-C motif chemokine ligand 14 [K05514, K21092]
CCL15 (6359): C-C motif chemokine ligand 15 [K05511]
CCL16 (6360): C-C motif chemokine ligand 16 [K05514, K21093]
CCL17 (6361): C-C motif chemokine ligand 17 [K05514, K21083]
CCL18 (6362): C-C motif chemokine ligand 18 [K05514, K21094]
CCL19 (6363): C-C motif chemokine ligand 19 [K05512]
CCL20 (6364): C-C motif chemokine ligand 20 [K14625]
CCL21 (6366): C-C motif chemokine ligand 21 [K16062]
CCL22 (6367): C-C motif chemokine ligand 22 [K05514, K21095]
CCL23 (6368): C-C motif chemokine ligand 23 [K05511]
CCL24 (6369): C-C motif chemokine ligand 24 [K05514, K21097]
CCL25 (6370): C-C motif chemokine ligand 25 [K13072]
CXCL6 (6372): C-X-C motif chemokine ligand 6 [K05506]
CXCL11 (6373): C-X-C motif chemokine ligand 11 [K12672]
CXCL5 (6374): C-X-C motif chemokine ligand 5 [K05506]
XCL1 (6375): X-C motif chemokine ligand 1 [K05507]
CX3CL1 (6376): C-X3-C motif chemokine ligand 1 [K05508]
CXCL12 (6387): C-X-C motif chemokine ligand 12 [K10031]
CXCR5 (643): C-X-C motif chemokine receptor 5 [K04190]
SHC1 (6464): SHC adaptor protein 1 [K06279]
NCF1 (653361): neutrophil cytosolic factor 1 [K08011]
SOS1 (6654): SOS Ras/Rac guanine nucleotide exchange factor 1 [K03099]
SOS2 (6655): SOS Ras/Rho guanine nucleotide exchange factor 2 [K03099]
SRC (6714): SRC proto-oncogene, non-receptor tyrosine kinase [K05704; EC 2.7.10.2]
BRAF (673): B-Raf proto-oncogene, serine/threonine kinase [K04365; EC 2.7.11.1]
STAT1 (6772): signal transducer and activator of transcription 1 [K11220]
STAT2 (6773): signal transducer and activator of transcription 2 [K11221]
STAT3 (6774): signal transducer and activator of transcription 3 [K04692]
STAT5B (6777): signal transducer and activator of transcription 5B [K11224]
XCL2 (6846): X-C motif chemokine ligand 2 [K05507]
TIAM1 (7074): TIAM Rac1 associated GEF 1 [K05731]
CCR2 (729230): C-C motif chemokine receptor 2 [K04177]
VAV1 (7409): vav guanine nucleotide exchange factor 1 [K05730]
VAV2 (7410): vav guanine nucleotide exchange factor 2 [K05730]
WAS (7454): WASP actin nucleation promoting factor [K05747]
CXCR4 (7852): C-X-C motif chemokine receptor 4 [K04189]
PIK3R3 (8503): phosphoinositide-3-kinase regulatory subunit 3 [K02649]
IKBKG (8517): inhibitor of nuclear factor kappa B kinase regulatory subunit gamma [K07210]
GNG8 (94235): G protein subunit gamma 8 [K04544]
ROCK2 (9475): Rho associated coiled-coil containing protein kinase 2 [K04514, K17388; EC 2.7.11.39, 2.7.11.39]
CXCL14 (9547): C-X-C motif chemokine ligand 14 [K10033]
CCL4L2 (9560): C-C motif chemokine ligand 4 like 2 [K12964]
BCAR1 (9564): BCAR1 scaffold protein, Cas family member [K05726]
ELMO1 (9844): engulfment and cell motility 1 [K12366]
CDC42 (998): cell division cycle 42 [K04393]

## Compounds on the reference map, across all species
Calcium cation; Diacylglycerol; 3',5'-Cyclic AMP; D-myo-Inositol 1,4,5-trisphosphate; Phosphatidylinositol-3,4,5-trisphosphate

This pathway is Chemokine signaling pathway - Homo sapiens (human).
KEGG pathway hsa04062
Class: Organismal Systems > Immune system

Inflammatory immune response requires the recruitment of leukocytes to the site of inflammation upon foreign insult. Chemokines are small chemoattractant peptides that provide directional cues for the cell trafficking and thus are vital for protective host response. In addition, chemokines regulate plethora of biological processes of hematopoietic cells to lead cellular activation, differentiation and survival. The chemokine signal is transduced by chemokine receptors (G-protein coupled receptors) expressed on the immune cells. After receptor activation, the alpha- and beta-gamma-subunits of G protein dissociate to activate diverse downstream pathways resulting in cellular polarization and actin reorganization. Various members of small GTPases are involved in this process. Induction of nitric oxide and production of reactive oxygen species are as well regulated by chemokine signal via calcium mobilization and diacylglycerol production.

## Network elements
CXCR-GNB/G-ERK signaling pathway (N00152): CXCL8 -> CXCR2 -> GNB/G -> RAS -> RAF1 -> MEK -> ERK
CCR/CXCR-GNB/G-PI3K-RAC signaling pathway (N00153): (CC,CXC) -> (CCR,CXCR) -> GNB/G -> PI3Kgamma -> PREX1 -> RAC1
CXCR-GNB/G-PI3K-AKT signaling pathway (N00154): CXCL8 -> CXCR2 -> GNB/G -> PI3Kgamma -> PIP3 -> AKT -> MTOR
CCR2-GNB/G-PI3K-NFKB signaling pathway (N00399): CCL2 -> CCR2 -> GNB/G -> PI3K -> PIP3 -> AKT -> IKK -> NFKBIA -> NFKB
CXCR4-GNAQ-PLCB/G-calcineurin signaling pathway (N00401): CXCL12 -> CXCR4 -> GNAQ -> (PLCB,PLCG) -> IP3 -> Ca2+ -> CALM == CN -> NFAT
CX3CR1-GNAI-AC-PKA signaling pathway (N00403): CX3CL1 -> CX3CR1 -> GNAI -| ADCY -> cAMP -> PKA
CXCR4-GNB/G-PLCB-PKC signaling pathway (N00413): CXCL12 -> CXCR4 -> GNB/G -> PLCB -> (Ca2+,DAG) -> PKC -> PTK2B -> (PTK2+BCAR1+CRK+PXN)
CCR5-GNB/G-PLCB/G-PKC signaling pathway (N00428): CCL5 -> CCR5 -> GNB/G -> PLCB -> (Ca2+,DAG) -> PKC
CXCR4-GNAI-PI3K-BAD signaling pathway (N00430): CXCL12 -> CXCR4 -> GNAI -> PI3K -> PIP3 -> AKT -| BAD
CXCR4-GNB/G-RAC signaling pathway (N00433): CXCL12 -> CXCR4 -> GNB/G -> RAC -> PAK1 -> LIMK1 -> CFL
CXCL12-CXCR4-PKC-ERK signaling pathaway (N00546): CXCL12 -> CXCR4 -> GNAQ -> (PLCB,PLCG) -> IP3 -> Ca2+ -> PKC -> RAF -> MEK -> ERK
CCR/CXCR-GNB/G-PI3K signaling pathway (N01746): (CC,CXC) -> (CCR,CXCR) -> GNB/G -> PI3Kgamma
CXCR4-GNAQ-PLCB/G signaling pathway (N01765): CXCL12 -> CXCR4 -> GNAQ -> (PLCB,PLCG)
CX3CR1-GNAI-AC signaling pathway (N01766): CX3CL1 -> CX3CR1 -> GNAI -| ADCY
CXCR4-GNAI-Src signaling pathway (N01767): CXCL12 -> CXCR4 -> GNAI -> Src
CCR5-GNB/G-PLCB/G signaling pathway (N01769): CCL5 -> CCR5 -> GNB/G -> PLCB
CCR2-GNB/G-PI3K signaling pathway (N01770): CCL2 -> CCR2 -> GNB/G -> PI3K
CXCR4-GNB/G signaling pathway (N01771): CXCL12 -> CXCR4 -> GNB/G

## Drugs
Bindarit (USAN/INN); Ancriviroc (USAN/INN); Tolimidone (USAN); Vicriviroc maleate (USAN); Aplaviroc hydrochloride (USAN); Maraviroc (JAN/INN); Plerixafor (JAN/USAN/INN); Reparixin (USAN/INN); Saracatinib (USAN/INN); Saracatinib difumarate (USAN); Mogamulizumab (USAN); Tofacitinib citrate (JAN/USAN); Carlumab (USAN); Cenicriviroc (USAN/INN); Cenicriviroc mesylate (USAN); Ruxolitinib (USAN/INN); Ruxolitinib phosphate (JAN/USAN); Tofacitinib (USAN); Navarixin (USAN); Baricitinib (JAN/USAN/INN); Elubrixin (USAN); Vercirnon (USAN/INN); Vercirnon sodium (USAN); Danirixin (USAN/INN); Elubrixin tosylate (USAN); Defactinib (USAN/INN); Plozalizumab (USAN/INN); Delgocitinib (JAN/USAN/INN); Nemiralisib (USAN/INN); Umbralisib (USAN/INN); Umbralisib tosylate (USAN); Nemiralisib succinate (USAN); Leronlimab (USAN/INN); Quetmolimab (USAN); Mavorixafor (USAN); Lazucirnon (USAN); Lazucirnon hydrochloride (USAN); Belumosudil (USAN); Belumosudil mesylate (USAN); Ritlecitinib tosylate (USAN); Ilacirnon (USAN); Ilacirnon sodium (USAN); Balixafortide (USAN/INN); Laduviglusib (USAN); Motixafortide (USAN/INN); Motixafortide acetate (USAN); Elraglusib (USAN); Eltrekibart (USAN); Emapticap pegol (INN); Olaptesed pegol (INN); Adakitug (USAN); Soquelitinib (USAN); Imzokitug (USAN); Tivumecirnon (USAN/INN); Tivumecirnon besylate (USAN); Bezisterim (USAN/INN); Frevecitinib (USAN/INN); Tagmokitug (USAN); Azirkitug (USAN/INN); Flezurafenib (USAN/INN); Nebokitug (USAN/INN); Lanerkitug (USAN/INN)

## Related pathways
MAPK signaling pathway; Cytokine-cytokine receptor interaction; Ubiquitin mediated proteolysis; JAK-STAT signaling pathway; Leukocyte transendothelial migration; Regulation of actin cytoskeleton

## References
Wong MM and Fish EN. Chemokines: attractive mediators of the immune response. Semin Immunol 15:5-14 (2003) doi:10.1016/S1044-5323(02)00123-9
Curnock AP et al. Chemokine signalling: pivoting around multiple phosphoinositide 3-kinases. Immunology 105:125-36 (2002) doi:10.1046/j.1365-2567.2002.01345.x
Olson TS and Ley K. Chemokines and chemokine receptors in leukocyte trafficking. Am J Physiol Regul Integr Comp Physiol 283:R7-28 (2002) doi:10.1152/ajpregu.00738.2001
Busillo JM and Benovic JL. Regulation of CXCR4 signaling. Biochim Biophys Acta 1768:952-63 (2007) doi:10.1016/j.bbamem.2006.11.002
Mellado M et al. Chemokine signaling and functional responses: the role of receptor dimerization and TK pathway activation. Annu Rev Immunol 19:397-421 (2001) doi:10.1146/annurev.immunol.19.1.397
Knall C et al. Interleukin-8 regulation of the Ras/Raf/mitogen-activated protein kinase pathway in human neutrophils. J Biol Chem 271:2832-8 (1996) PMID:8576262
Patrussi L et al. p52Shc is required for CXCR4-dependent signaling and chemotaxis in T cells. Blood 110:1730-8 (2007) doi:10.1182/blood-2007-01-068411
Sai J et al. Parallel phosphatidylinositol 3-kinase (PI3K)-dependent and Src-dependent pathways lead to CXCL8-mediated Rac2 activation and chemotaxis. J Biol Chem 283:26538-47 (2008) doi:10.1074/jbc.M805611200
Hauck CR et al. Focal adhesion kinase functions as a receptor-proximal signaling component required for directed cell migration. Immunol Res 21:293-303 (2000) doi:10.1385/IR:21:2-3:293
Chandrasekar B et al. CXCL16 signals via Gi, phosphatidylinositol 3-kinase, Akt, I kappa B kinase, and nuclear factor-kappa B and induces cell-cell adhesion and aortic smooth muscle cell proliferation. J Biol Chem 279:3188-96 (2004) doi:10.1074/jbc.M311660200
Smith L et al. T-lymphocyte navigation and migration: beyond the PI3K paradigm. Biochem Soc Trans 35:193-8 (2007) doi:10.1042/BST0350193
Huttenrauch F et al. G protein-coupled receptor kinases promote phosphorylation and beta-arrestin-mediated internalization of CCR5 homo- and hetero-oligomers. J Biol Chem 280:37503-15 (2005) doi:10.1074/jbc.M500535200
Thelen M and Stein JV. How chemokines invite leukocytes to dance. Nat Immunol 9:953-9 (2008) doi:10.1038/ni.f.207
Ward SG and Marelli-Berg FM. Mechanisms of chemokine and antigen-dependent T-lymphocyte navigation. Biochem J 418:13-27 (2009) doi:10.1042/BJ20081969
Schwartzberg PL et al. TEC-family kinases: regulators of T-helper-cell differentiation. Nat Rev Immunol 5:284-95 (2005) doi:10.1038/nri1591
Berg LJ et al. Tec family kinases in T lymphocyte development and function. Annu Rev Immunol 23:549-600 (2005) doi:10.1146/annurev.immunol.22.012703.104743
Ticchioni M et al. Homeostatic chemokines increase survival of B-chronic lymphocytic leukemia cells through inactivation of transcription factor FOXO3a. Oncogene 26:7081-91 (2007) doi:10.1038/sj.onc.1210519
Korchak HM et al. Selective role for beta-protein kinase C in signaling for O-2 generation but not degranulation or adherence in differentiated HL60 cells. J Biol Chem 273:27292-9 (1998) PMID:9765254
Johnson Z et al. Chemokine inhibition--why, when, where, which and how? Biochem Soc Trans 32:366-77 (2004) doi:10.1042/bst0320366
Zhelev DV and Alteraifi A. Signaling in the motility responses of the human neutrophil. Ann Biomed Eng 30:356-70 (2002) doi:10.1114/1.1477446
Bach TL et al. Phospholipase cbeta is critical for T cell chemotaxis. J Immunol 179:2223-7 (2007) doi:10.4049/jimmunol.179.4.2223
Hornstein I et al. Vav proteins, masters of the world of cytoskeleton organization. Cell Signal 16:1-11 (2004) doi:10.1016/S0898-6568(03)00110-4
